Organism: Homo sapiens
Source: miRTarBase
Content: experimentally tested microRNA to target interactions; genes are those of the organism named

Weak evidence from HITS-CLIP, PMID 19536157 (2):
PSME4, ZBTB8B

Weak evidence from HITS-CLIP, PMID 21572407 (1):
COL13A1

Weak evidence from HITS-CLIP, PMID 23313552 (3):
RNF38, USP9Y, RUFY2

Weak evidence from HITS-CLIP, PMID 23824327 (14):
- AAGAB (alpha and gamma adaptin binding protein)
- ANAPC1 (anaphase promoting complex subunit 1)
- BLOC1S5 (biogenesis of lysosomal organelles complex 1 subunit 5)
- C15orf40 (chromosome 15 open reading frame 40)
- CD1D (CD1d molecule)
- EIF5A2 (eukaryotic translation initiation factor 5A2)
- JARID2 (jumonji and AT-rich interaction domain containing 2)
- MYADM (myeloid associated differentiation marker)
- MYO10 (myosin X)
- NEBL (nebulette)
- TAOK1 (TAO kinase 1)
- TFCP2 (transcription factor CP2)
- TP63 (tumor protein p63)
- ZBTB3 (zinc finger and BTB domain containing 3)

Weak evidence from HITS-CLIP, PMID 27418678 (3):
- ARSD (arylsulfatase D)
- NT5C2 (5'-nucleotidase, cytosolic II)
- OSBPL6 (oxysterol binding protein like 6)

Weak evidence from HITS-CLIP, PMID 28735896 (1):
- TEX22 (testis expressed 22)

Weak evidence from PAR-CLIP, PMID 20371350 (9):
- CMTM6 (CKLF like MARVEL transmembrane domain containing 6)
- GNG5 (G protein subunit gamma 5)
- EIF2S2 (eukaryotic translation initiation factor 2 subunit beta)
- GNG12 (G protein subunit gamma 12)
- SDE2 (spliceosome associated SDE2)
- NUFIP2 (nuclear FMR1 interacting protein 2)
- GTF3C4 (general transcription factor IIIC subunit 4)
- PTBP1 (polypyrimidine tract binding protein 1)
- ANP32E (acidic nuclear phosphoprotein 32 family member E)

Weak evidence from PAR-CLIP, PMID 21572407 (11):
EFCAB14, PCMT1, HDGFL3, CNOT6L, E2F8, RNF11, GFPT1, COCH, ARIH1, ZNF267, RNF138

Weak evidence from PAR-CLIP, PMID 22012620 (6):
MAML3, TPM4, ZNF626, GOLGA3, PTGDR, CLDN12

Weak evidence from PAR-CLIP, PMID 22100165 (4):
ATAD5, SEPTIN3, TSC22D2, UNC5C

Weak evidence from PAR-CLIP, PMID 22291592 (1):
- SPRY1 (sprouty RTK signaling antagonist 1)

Weak evidence from PAR-CLIP, PMID 23446348 (5):
- BUB3 (BUB3 mitotic checkpoint protein)
- H3C6 (H3 clustered histone 6)
- HSPA13 (heat shock protein family A (Hsp70) member 13)
- ZBTB47 (zinc finger and BTB domain containing 47)
- ARPP19 (cAMP regulated phosphoprotein 19)

Weak evidence from PAR-CLIP, PMID 23592263 (15):
- CAD (carbamoyl-phosphate synthetase 2, aspartate transcarbamylase, and dihydroorotase)
- CAND1 (cullin associated and neddylation dissociated 1)
- CAPRIN2 (caprin family member 2)
- COMMD5 (COMM domain containing 5)
- CRB1 (crumbs cell polarity complex component 1)
- DDX6 (DEAD-box helicase 6)
- GID4 (GID complex subunit 4 homolog)
- MIDEAS (mitotic deacetylase associated SANT domain protein)
- PAFAH1B2 (platelet activating factor acetylhydrolase 1b catalytic subunit 2)
- QRFPR (pyroglutamylated RFamide peptide receptor)
- RDH10 (retinol dehydrogenase 10)
- RPL30 (ribosomal protein L30)
- SETX (senataxin)
- TERF2IP (TERF2 interacting protein)
- TYRP1 (tyrosinase related protein 1)

Weak evidence from PAR-CLIP, PMID 24398324 (3):
- CAB39 (calcium binding protein 39)
- GALNT4 (polypeptide N-acetylgalactosaminyltransferase 4)
- POC1B-GALNT4 (POC1B-GALNT4 readthrough)

Weak evidence from PAR-CLIP, PMID 26701625 (3):
EIF1AD KDM2A NUCKS1

Weak evidence from PAR-CLIP, PMID 27292025 (9):
PSENEN, AIDA, NAA10, TCAIM, RHOF, KPNA4, B3GALNT2, SPRYD4, MDH2

microRNA: hsa-miR-4477b
